Pyridoxal 5'-phosphate salvage in Gillisella ampelina (strain ATCC BAA-846 / DSM 112012 / S4) (Agrobacterium vitis)

Class: Cofactor metabolism

Sub-pathway: pyridoxal 5'-phosphate from pyridoxamine 5'-phosphate
Step 1 of 1: Pyridoxine/pyridoxamine 5'-phosphate oxidase, gene pdxH (Avi_1026), UniProt B9JSN3, EC 1.4.3.5
  pyridoxamine 5'-phosphate + O2 + H2O = pyridoxal 5'-phosphate + H2O2 + NH4(+) [RHEA:15817]
  pyridoxine 5'-phosphate + O2 = pyridoxal 5'-phosphate + H2O2 [RHEA:15149]
  Cofactors: FMN
  Evidence for the pathway: by sequence model

Sub-pathway: pyridoxal 5'-phosphate from pyridoxine 5'-phosphate
Step 1 of 1: Pyridoxine/pyridoxamine 5'-phosphate oxidase, gene pdxH (Avi_1026), UniProt B9JSN3, EC 1.4.3.5
  pyridoxamine 5'-phosphate + O2 + H2O = pyridoxal 5'-phosphate + H2O2 + NH4(+) [RHEA:15817]
  pyridoxine 5'-phosphate + O2 = pyridoxal 5'-phosphate + H2O2 [RHEA:15149]
  Cofactors: FMN
  Function: Catalyzes the oxidation of either pyridoxine 5'-phosphate (PNP) or pyridoxamine 5'-phosphate (PMP) into pyridoxal 5'-phosphate (PLP).
  Evidence for the pathway: by sequence model
